Candidate Homo sapiens genes, from OCR of the figure and alias matching: MTOR, MLST8, IRS2, RPTOR, IRS4, RICTOR, IRS1, AKT1, MAPKAP1, SETD2, TRERF1, AKT2, AKT3

Caption: The insulin/mTOR pathway in RPE cells. (a) Insulin activates IRS and causes Akt phosphorylation, resulting in mTOR activation. As a negative feedback loop, mTOR and S6K both block insulin signaling. In high-glucose conditions, S6K is chronically active, causing insulin resistance. This resistance is characterized (in RPE cells) by phospho-S636/639 IRS1, p-S6 and impaired insulin-induced activation of Akt. (b) In the presence of rapamycin, the events downstream of mTORC1 are blocked and therefore there is no feedback inhibition of insulin signaling
Paper: Rapamycin reverses insulin resistance (IR) in high-glucose medium without causing IR in normoglycemic medium. O V Leontieva, et al. Cell Death Dis. 2014 May;5(5):e1214. PMC4047870, Figure 7
Pathway figure: Insulin/mTOR pathway in RPE cells
